# The Sensor Histidine Kinase (SHK) Family (TC 9.B.33)

Transporter Classification Database family. Class 9: Incompletely Characterized Transport Systems; subclass 9.B: Putative transport proteins. Superfamily: BART Superfamily. 6 transport systems.

9.B.33.1.1  The LytS (Ban2) protein (Mansour et al., 2007)
Example: LytS of Bacillus anthracis (Q81JL2) [Bacteria]
Protein: lytS (Q81JL2) - Sensor protein LytS - Bacillus anthracis - 6 TMS - Cell membrane / Multi-pass membrane protein
PMIDs: 12721629
Pfam: PF07694, PF01590, PF02518, PF06580

9.B.33.1.2  Signal transduction histidine kinase of 586 aas and 6 N-terminal TMSs, LytS.
Example: LytS of Lactobacillus reuteri
Protein: B3XQE5 - Signal transduction histidine kinase, LytS - Lactobacillus reuteri 100-23 - 6 TMS

9.B.33.1.4  Two-component system sensor histidine kinase, LytS, of 593 aas and 6 N-terminal TMSs.
Example: LytS of Bacillus subtilis
Protein: WP_128993273.1 - two-component system sensor histidine kinase LytS - Bacillus subtilis - 6 TMS

9.B.33.1.5  Serine phosphatase of 353 aas and 9 TM
Example: Serine phosphatase of Methanobrevibacter ruminantium
Protein: ADC45923.1 - serine phosphatase - Methanobrevibacter ruminantium M1 - 9 TMS

9.B.33.1.6  Six TMS-LYT of 353 aas and 6 TMSs.
Example: TMS-LYT of Methanomassiliicoccales archaeon
Protein: OPY34595.1 - 5TMR of 5TMR-LYT - Methanomassiliicoccales archaeon PtaU1.Bin124 - 6 TMS

9.B.33.1.7  Sensor histidine kinase of 587 aas and 6 N-terminal TMSs. TMSs 3 - 6 align with TMSs 3 - 6 of the 6 TMSs of 9.B.34.1.1 with a score of e-6, suggesting that the transmembrane domains of these proteins are homologous. For this reason, these two families are included within the BART superfamily.
Example: SK of Fictibacillus enclensis
Protein: WP_141687139.1 - sensor histidine kinase - Fictibacillus enclensis - 5 TMS